Glycosaminoglycan degradation (ec00531)

Organism: Escherichia coli K-12 MG1655
Source: ECMDB

Proteins
Beta-galactosidase (lacZ, b0344, P00722); Beta-galactosidase (lacZ, G0ZKW2); Beta-glucuronidase (uidA, b1617, P05804); Beta-hexosaminidase (nagZ, b1107, P75949); Evolved beta-galactosidase subunit alpha (ebgA, b3076, P06864)

Metabolites
D-Glucuronic acid; Water; beta-D-Glucuronoside